Complex: Mitochondrial pyruvate carrier, respiratory isoform
Organism: Saccharomyces cerevisiae S288C
Complex Portal accession: CPX-303
Assembly: Heterodimer

The respiratory isoform of the mitochondrial pyruvate carrier resides in the mitochondrial inner membrane and mediates uptake of pyruvate into the mitochondrion during growth on respiratory carbon sources such as ethanol and glycerol.

Properties: The Mpc1 subunit has two transmembrane segments with a connecting loop that is in the mitochondrial intermembrane space (IMS); its N and C termini extend into the mitochondrial matrix. The Mpc3 subunit has three transmembrane segments; its N terminus and an internal loop are in the matrix, while its C terminus and an internal loop are in the IMS. The two subunits form a heterodimer. Mpc1 is expressed constitutively and is also a component of the fermentative isoform of the mitochondrial pyruvate carrier, while Mpc3 is expressed only during respiratory growth.

Gene Ontology: mitochondrial pyruvate transmembrane transport (GO:0006850); pyruvate transmembrane transporter activity (GO:0050833); inner mitochondrial membrane protein complex (GO:0098800)

Components:
MPC1 (Mitochondrial pyruvate carrier 1, UniProt P53157), 1 copy
MPC3 (Mitochondrial pyruvate carrier 3, UniProt P53311), 1 copy

Evidence: physical interaction evidence used in manual assertion (ECO:0000353); intact:EBI-11357855
References: PMID 25672363, PMID 22628554, PMID 22628558, PMID 37366179